DNMT3B (Homo sapiens): relations recorded in Comparative Toxicogenomics Database
This database curates links between chemicals and genes. Its gene-to-gene pairs are inferred by rule, often only because both genes are linked to the same chemical, so the cited papers may not show a direct effect.

DNMT3B catalyses a step that precedes the step catalysed by OGG1 [PMID 19193190, 19896490].
DNMT3B changes the state of CDH1 [PMID 30220071]; TP53 [PMID 26942697].
DNMT3B controls consumption of Arsenic [PMID 21247820].
DNMT3B controls expression of CDH1 [PMID 16887905]; CDKN1A [PMID 18544619]; CDKN1B [PMID 18544619]; CXCR4 [PMID 19019622]; JUP [PMID 16887905]; RB1 [PMID 18544619]; TP53 [PMID 26942697].
DNMT3B controls production of 8-hydroxy-2'-deoxyguanosine [PMID 19896490].
DNMT3B has its expression controlled by APP [PMID 26492244]; ESR1 [PMID 32105160]; FGF2 [PMID 37664457]; NOG [PMID 27188386].
DNMT3B has its state changed by ABCC2 [PMID 29681089, 31551408]; ADIPOQ [PMID 19081562, 30684530]; AGTR1 [PMID 26599707, 31551408]; AKR1C3 [PMID 19010312, 20036328, 30684530]; APP [PMID 31551408, 33971107]; AQP7 [PMID 11972053, 32406909]; AQP9 [PMID 11972053, 19341753, 32406909]; AS3MT [PMID 28537708, 32406909]; BICD1 [PMID 31551408, 31846791]; BMP15 [PMID 22366471, 30684530]; BMP2 [PMID 23313114, 30684530]; CAT [PMID 30477822, 31551408]; CDH13 [PMID 30476760, 31551408]; CES1 [PMID 18499340, 21246532]; CGA [PMID 19501113, 20378682, 22451503, 30684530]; CGB3 [PMID 8263139, 18191855, 19368227, 20130263, 22429990, 22461451 and 2 more]; CGB5 [PMID 8263139, 18191855, 19368227, 20130263, 22429990, 22461451 and 2 more]; CGB8 [PMID 8263139, 18191855, 19368227, 20130263, 22429990, 22461451 and 2 more]; COMT [PMID 15288375, 30684530]; CTSL [PMID 23968587, 32406909]; CXCL8 [PMID 25435355, 28238931]; CYP19A1 [PMID 9435150, 16024248, 16030167, 16054388, 16569475, 21259292 and 4 more]; CYP1A1 [PMID 29627601, 29681089, 30684530, 31374317, 31551408]; CYP1A2 [PMID 12814970, 29681089, 30684530, 31551408]; CYP1B1 [PMID 15479032, 30684530].
DNMT3B has its state changed by CYP2B6 [PMID 29681089, 31551408]; CYP2C19 [PMID 9714305, 29681089, 30684530, 31551408]; CYP2D6 [PMID 29681089, 31551408]; ESR1 [PMID 16061840, 30684530]; ESRRA [PMID 20351196, 30684530]; FGF8 [PMID 30684530]; FGF9 [PMID 22798350, 30684530]; FSHB [PMID 8263139, 17028438, 18535249, 19081562, 19501113, 22067323 and 12 more]; GDF9 [PMID 22366471, 30684530]; GEMIN4 [PMID 31551408]; GRB14 [PMID 27281273, 31551408]; GSTO1 [PMID 16930657, 32406909]; GSTP1 [PMID 22228263, 24117884, 30477822, 31551408]; HSD17B1 [PMID 16054388, 18855374, 30684530]; HSD17B12 [PMID 16166196, 17280614, 17641292, 30684530]; HSD17B2 [PMID 16054388, 30684530]; HSD17B4 [PMID 16054388, 30684530]; HSD17B7 [PMID 16054388, 30684530]; HSPA1A [PMID 25435355, 31730894]; IGF1 [PMID 17656051, 19081562, 21239528, 21315524, 22798350, 23152920 and 2 more]; IGF2 [PMID 24055520, 30684530]; IL1F10 [PMID 31551408, 31846791]; IL1RN [PMID 31551408, 31846791]; IL6 [PMID 25133672, 26911440, 31551408]; KCNQ1 [PMID 27281273, 31551408].
DNMT3B has its state changed by LHB [PMID 8263139, 19394185, 23433069, 30684530]; MIR149 [PMID 31551408, 34331613]; NAMPT [PMID 23315983, 30684530]; NAT2 [PMID 29681089, 31551408]; PNP [PMID 12928150, 19248796, 32406909]; PRKAA2 [PMID 29753072, 31551408]; PRL [PMID 2943108, 12650681, 30684530]; PSEN1 [PMID 31551408, 33971107]; PTPRD [PMID 27281273, 31551408]; SLC22A6 [PMID 21244849, 30684530]; SLC28A1 [PMID 19139132, 35066776]; SLCO1B1 [PMID 16479312, 29681089, 31551408, 32406909]; SLCO1B3 [PMID 29681089, 31551408]; SOD2 [PMID 30477822, 31551408]; SULT1E1 [PMID 30684530]; TAB2 [PMID 31551408]; TGFB1 [PMID 18635743, 30684530]; TNF [PMID 16030167, 30684530]; TRPV1 [PMID 26599707, 31551408]; UBE2E2 [PMID 27281273, 31551408]; VPS26A [PMID 27281273, 31551408]; XPC [PMID 26655675, 31551408].
DNMT3B is affected by (+)-catechin [PMID 24763279]; (-)-epigallocatechin 3-gallate [PMID 22079256, 25839702]; 1-chloro-2,4-dinitrobenzene [PMID 25236440]; 17beta-estradiol [PMID 30684530, 32030086]; 2,3,7,8-tetrachlorodibenzodioxine [PMID 19770486, 20106945, 21632981, 22197621, 28922406, 33387578]; 2-palmitoylglycerol [PMID 37199045]; 3,3'-diindolylmethane [PMID 24466240]; 4,4'-sulfonyldiphenol [PMID 25912373, 29741722, 31532523, 32105160]; 4-nonylphenol [PMID 23626723]; 4-tert-octylphenol [PMID 23626723]; 5-aza-2'-deoxycytidine [PMID 17991895, 18544619, 18676679, 19221000, 19662370, 19679824 and 8 more]; 5-azacytidine [PMID 35066776]; Arsenic Trioxide [PMID 12667347, 12679007, 17490527, 20416177, 20596618, 21176356 and 3 more]; CGP 52608 [PMID 28238834]; FR900359 [PMID 37730182]; LY294002 [PMID 26942697]; N(alpha)-methyl-L-tryptophan [PMID 31054353]; N-acetyl-L-cysteine [PMID 26942697, 31551408]; Resveratrol [PMID 22197621, 23593078, 26459286, 26934322]; acrylamide [PMID 30807115, 32763439, 35032568]; aflatoxin B1 [PMID 30157460]; all-trans-retinoic acid [PMID 16788091, 17273765, 21934132, 33167477]; aristolochic acid A [PMID 33212167]; arsenite(3-) [PMID 32406909]; azathioprine [PMID 22623647].
DNMT3B is affected by benzo[a]pyrene [PMID 19770486, 21715664, 25435355, 27901495]; benzophenanthridine [PMID 23117580]; berberine [PMID 27311644]; bis(2-ethylhexyl) phthalate [PMID 25280772, 31163220, 31211961]; bisphenol A [PMID 21827818, 22109888, 23418087, 23535407, 23748860, 26898831 and 10 more]; cadmium atom [PMID 22382075]; cadmium dichloride [PMID 17938735, 25448810, 27984135, 34520792]; caffeine [PMID 35688186]; calcitriol [PMID 21592394]; cinnamaldehyde [PMID 17178418]; cisplatin [PMID 27392435]; copper(II) sulfate [PMID 19549813]; curcumin [PMID 23593078]; cyclosporin A [PMID 20106945, 25562108, 27989131]; desferrioxamine B [PMID 23483119]; dicrotophos [PMID 28302478]; diphenylcyclopropenone [PMID 25236440]; dorsomorphin [PMID 27188386]; endosulfan [PMID 29054638, 35114330]; entinostat [PMID 26272509, 27188386]; ethanol [PMID 35149083]; folic acid [PMID 17311948, 21867686, 25629700, 26492244]; formaldehyde [PMID 21745553]; fulvestrant [PMID 34537452]; fumonisin B1 [PMID 24280379].
DNMT3B is affected by gemcitabine [PMID 25189999]; genistein [PMID 19221000, 23593078, 30684530]; guggulsterone [PMID 23593078]; hydroquinone [PMID 22245671, 31899212, 34612549]; lead(0) [PMID 28903495]; leflunomide [PMID 28988120]; menadione [PMID 20044591]; methyl methanesulfonate [PMID 23649840]; methylmercury chloride [PMID 33454822, 34328791]; microcystin-LR [PMID 29518473]; paracetamol [PMID 22230336, 29665328, 33387578]; paraquat [PMID 31189234]; perfluorooctane-1-sulfonic acid [PMID 26178269, 31508952]; perfluorooctanoic acid [PMID 32068100]; phenylmercury acetate [PMID 26272509, 27188386]; potassium chromate [PMID 22079256]; procyanidin B2 [PMID 25839702]; pterostilbene [PMID 26459286]; quartz [PMID 27917503]; sodium arsenite [PMID 19615344, 24570342, 26409248, 26581878, 30191986, 32844245 and 1 more]; sulforaphane [PMID 24466240, 30684530]; tamoxifen [PMID 19019622]; testosterone [PMID 21592394]; trichostatin A [PMID 18544619, 31899212]; valproic acid [PMID 25979313, 26072468].
DNMT3B is affected by vanillin [PMID 17178418]; withaferin A [PMID 23593078]; wortmannin [PMID 23626723].
DNMT3B is in a complex with BRCA1; CDKN2A; COMT; ESR1; G3BP1; GSTM2; MIR497; RORA.